SNX2: pathway-derived functional interactions
Reactome functional interaction network. Organism: Homo sapiens.

SNX2 inhibits (-) [inhibition] F2R.
SNX2 is acted on by [activation, same complex] SNX1.